MNXR157302: FAD 26

Reaction: NADH + acetyl-CoA + FADH2 + Pentanoyl-CoA = heptanoyl-CoA + FAD + CoA + NAD(+)
Not balanced or not checked.
Compounds:
- NADH (MNXM10; chebi:57945), C21H27N7O14P2, charge -2, SMILES NC(=O)C1=CN([C@@H]2O[C@H](COP(=O)([O-])OP(=O)([O-])OC[C@H]3O[C@@H](N4C=NC5=C4N=CN=C5N)[C@H](O)[C@@H]3O)[C@@H](O)[C@H]2O)C=CC1
- acetyl-CoA (MNXM1104266; chebi:57288), C23H34N7O17P3S, charge -4, SMILES CC(=O)SCCNC(=O)CCNC(=O)[C@H](O)C(C)(C)COP(=O)([O-])OP(=O)([O-])OC[C@H]1O[C@@H](N2C=NC3=C2N=CN=C3N)[C@H](O)[C@@H]1OP(=O)([O-])[O-]
- FADH2 (MNXM1105762; chebi:58307), C27H33N9O15P2, charge -2, SMILES CC1=CC2=C(C=C1C)N(C[C@H](O)[C@H](O)[C@H](O)COP(=O)([O-])OP(=O)([O-])OC[C@H]1O[C@@H](N3C=NC4=C3N=CN=C4N)[C@H](O)[C@@H]1O)C1=C(N2)C(=O)NC(=O)N1
- Pentanoyl-CoA (MNXM733470; biggM:ptcoa)
- heptanoyl-CoA (MNXM1104615; chebi:78811), C28H44N7O17P3S, charge -4, SMILES CCCCCCC(=O)SCCNC(=O)CCNC(=O)[C@H](O)C(C)(C)COP(=O)([O-])OP(=O)([O-])OC[C@H]1O[C@@H](N2C=NC3=C2N=CN=C3N)[C@H](O)[C@@H]1OP(=O)([O-])[O-]
- FAD (MNXM1364149; chebi:57692), C27H33N9O15P2, charge 0, SMILES CC1=CC2=C(C=C1C)N(C[C@H](O)[C@H](O)[C@H](O)COP(=O)(O)OP(=O)(O)OC[C@H]1O[C@@H](N3C=NC4=C3N=CN=C4N)[C@H](O)[C@@H]1O)C1=NC(=O)NC(=O)C1=N2
- CoA (MNXM727276; chebi:57287), C21H32N7O16P3S, charge -4, SMILES CC(C)(COP(=O)([O-])OP(=O)([O-])OC[C@H]1O[C@@H](N2C=NC3=C2N=CN=C3N)[C@H](O)[C@@H]1OP(=O)([O-])[O-])[C@@H](O)C(=O)NCCC(=O)NCCS
- NAD(+) (MNXM8; chebi:57540), C21H26N7O14P2, charge -1, SMILES NC(=O)C1=CC=C[N+]([C@@H]2O[C@H](COP(=O)([O-])OP(=O)([O-])OC[C@H]3O[C@@H](N4C=NC5=C4N=CN=C5N)[C@H](O)[C@@H]3O)[C@@H](O)[C@H]2O)=C1

The same reaction in each source database:
- BiGG FAD_26 (FAD 26): Acetyl-CoA + Flavin adenine dinucleotide reduced + Nicotinamide adenine dinucleotide - reduced + Pentanoyl-CoA = Coenzyme A + Flavin adenine dinucleotide oxidized + Nicotinamide adenine dinucleotide + Heptanoyl Coenzyme A
